Organism: Corynebacterium diphtheriae NCTC 13129
Source: RegPrecise 3
Regulator type: RNA regulatory element
Size: 2 genes in 1 operons
Method: comparative genomics reconstruction; positions are relative to the first gene's start codon

Regulated operons:
Operon rplJ-rplL
  Element: AATGATTTCAAGTTT... at -219 (score 35.7)
  rplJ (DIP0436): 50S ribosomal protein L10
  rplL (DIP0437): 50S ribosomal protein L7/L12

Regulon: L10_leader regulon
Biological process: Ribosome biogenesis
Regulator family: RF00557
Regulog: L10_leader - Corynebacteriaceae
